P4HA2: pathway-derived functional interactions
Reactome functional interaction network. Organism: Homo sapiens.

- P4HA2 acts on [catalysis, same complex] P4HB.
- P4HA2 acts on [catalysis] COL10A1, COL1A1, COL1A2, COL3A1.